Pathway: thiamine diphosphate biosynthesis
Organism: Mycobacterium leprae (strain Br4923)

Class: Cofactor biosynthesis

Member: Phosphomethylpyrimidine synthase, gene thiC (MLBr00294), UniProt B8ZU90, EC 4.1.99.17
  5-amino-1-(5-phospho-beta-D-ribosyl)imidazole + S-adenosyl-L-methionine = 4-amino-2-methyl-5-(phosphooxymethyl)pyrimidine + CO + 5'-deoxyadenosine + formate + L-methionine + 3 H(+) [RHEA:24840]
  Cofactors: [4Fe-4S] cluster
  Function: Catalyzes the synthesis of the hydroxymethylpyrimidine phosphate (HMP-P) moiety of thiamine from aminoimidazole ribotide (AIR) in a radical S-adenosyl-L-methionine (SAM)-dependent reaction.
  Evidence for the pathway: by sequence model
Member: Thiazole synthase, gene thiG (MLBr00297), UniProt B8ZU92, EC 2.8.1.10
  [ThiS sulfur-carrier protein]-C-terminal-Gly-aminoethanethioate + 2-iminoacetate + 1-deoxy-D-xylulose 5-phosphate = [ThiS sulfur-carrier protein]-C-terminal Gly-Gly + 2-[(2R,5Z)-2-carboxy-4-methylthiazol-5(2H)-ylidene]ethyl phosphate + 2 H2O + H(+) [RHEA:26297]
  Location: Cytoplasm
  Function: Catalyzes the rearrangement of 1-deoxy-D-xylulose 5-phosphate (DXP) to produce the thiazole phosphate moiety of thiamine. Sulfur is provided by the thiocarboxylate moiety of the carrier protein ThiS. In vitro, sulfur can be provided by H(2)S.
  Evidence for the pathway: by sequence model

Sub-pathway: thiamine phosphate from 4-amino-2-methyl-5-diphosphomethylpyrimidine and 4-methyl-5-(2-phosphoethyl)-thiazole
Step 1 of 1: Thiamine-phosphate synthase, gene thiE (MLBr00300), UniProt B8ZU95, EC 2.5.1.3
  2-[(2R,5Z)-2-carboxy-4-methylthiazol-5(2H)-ylidene]ethyl phosphate + 4-amino-2-methyl-5-(diphosphooxymethyl)pyrimidine + 2 H(+) = thiamine phosphate + CO2 + diphosphate [RHEA:47844]
  2-(2-carboxy-4-methylthiazol-5-yl)ethyl phosphate + 4-amino-2-methyl-5-(diphosphooxymethyl)pyrimidine + 2 H(+) = thiamine phosphate + CO2 + diphosphate [RHEA:47848]
  4-methyl-5-(2-phosphooxyethyl)-thiazole + 4-amino-2-methyl-5-(diphosphooxymethyl)pyrimidine + H(+) = thiamine phosphate + diphosphate [RHEA:22328]
  Cofactors: Mg(2+)
  Evidence for the pathway: by sequence model
